aqp4 (ZFIN:ZDB-GENE-040724-152)
GO-CAM causal activity model. Organism: Danio rerio.

Annotated activities:
- aqp4 has water transmembrane transporter activity [direct assay: PMID 20149227]